ArgR regulon
Bacteroides plebeius DSM 17135, RegPrecise 3

Biological process: Arginine biosynthesis
Effector: Arginine
Regulator family: ArgR
Regulator locus tag: BACPLE_03785
Regulog: ArgR - Bacteroidaceae
Regulator type: Transcription factor
Regulation mode: repressor
Size: 5 genes in 1 operons
Method: comparative genomics reconstruction; positions are relative to the first gene's start codon

Regulated operons:
Operon argR-argA2-argG-argC-argD
  Site: AAAGAATAATTATACAAT at -16 (score 5.7)
  argR (BACPLE_03785): Arginine regulatory protein ArgR
  argA2 (BACPLE_03784): Predicted N-succinyl-L-glutamate synthase (EC 2.3.1.-)
  argG (BACPLE_03783): Argininosuccinate synthase (EC 6.3.4.5)
  argC (BACPLE_03782): N-acetyl-gamma-glutamyl-phosphate reductase (EC 1.2.1.38)
  argD (BACPLE_03781): Acetylornithine aminotransferase (EC 2.6.1.11)
